Curated chemical-gene interactions, Comparative Toxicogenomics Database
Organism: organism not stated

Interactions in context:
- CYP1A2 protein results in increased susceptibility to the compound (PMID 22743290)
- CYP2A6 protein affects the susceptibility to the compound (PMID 22743290)
- CYP2A6 protein results in increased metabolism of and results in increased activity of the compound (PMID 16470306)
- CYP2B1 protein affects the metabolism of the compound (PMID 15936245)
- CYP2E1 protein results in increased oxidation of the compound (PMID 25154877)
- [CYP2E1 protein results in increased oxidation of the compound] which results in increased chemical synthesis of aflatoxin B1-2,3-oxide (PMID 25154877)
- CYP3A4 protein results in increased metabolism of the compound (PMID 19146867)

Effects on cell and tissue processes:
- the compound metabolite results in increased DNA modification (PMID 33595290)
- [the compound metabolite results in increased DNA modification] which results in increased abundance of aflatoxin B1-formamidopyrimidine (PMID 33595290)

Compound: Aflatoxin B1 (MeSH D016604)
